Proteases
Mus musculus, MitoCarta3.0 (Rath et al. 2021, PMID:33174596)

Parent terms: is a Protein homeostasis

Members (29):
- Yme1l1 (YME1-like 1 (S. cerevisiae)): (inner membrane)
- Atad1 (ATPase family, AAA domain containing 1): (outer membrane)
- Lonp1 (lon peptidase 1, mitochondrial): (matrix)
- Spg7 (SPG7, paraplegin matrix AAA peptidase subunit): (inner membrane)
- Ide (insulin degrading enzyme): (matrix)
- Clpp (caseinolytic mitochondrial matrix peptidase proteolytic subunit): (matrix)
- Metap1d (methionyl aminopeptidase type 1D (mitochondrial)): (matrix)
- Parl (presenilin associated, rhomboid-like): (inner membrane)
- Usp30 (ubiquitin specific peptidase 30): (outer membrane)
- Clpb (ClpB caseinolytic peptidase B): (intermembrane space)
- Pmpca (peptidase (mitochondrial processing) alpha): (matrix)
- Pitrm1 (pitrilysin metallepetidase 1): (matrix)
- Atp23 (ATP23 metallopeptidase and ATP synthase assembly factor homolog): (intermembrane space)
- Afg1l (AFG1 like ATPase): (inner membrane)
- Casp3 (caspase 3): (intermembrane space)
- Xpnpep3 (X-prolyl aminopeptidase 3, mitochondrial): (matrix)
- Pmpcb (peptidase (mitochondrial processing) beta): (matrix)
- Afg3l2 (AFG3-like AAA ATPase 2): (inner membrane)
- Htra2 (HtrA serine peptidase 2): (inner membrane)
- Nln (neurolysin (metallopeptidase M3 family)): (matrix)
- Afg3l1 (AFG3-like AAA ATPase 1): (inner membrane)
- Clpx (caseinolytic mitochondrial matrix peptidase chaperone subunit): (matrix)
- Immp2l (IMP2 inner mitochondrial membrane peptidase-like (S. cerevisiae)): (inner membrane)
- Oma1 (OMA1 zinc metallopeptidase): (inner membrane)
- Immp1l (IMP1 inner mitochondrial membrane peptidase-like (S. cerevisiae)): (inner membrane)
- Mipep (mitochondrial intermediate peptidase): (matrix)
- Lactb (lactamase, beta): (intermembrane space)
- Casp9 (caspase 9): (intermembrane space)
- Lap3 (leucine aminopeptidase 3): (matrix)
